MNXR200415: threonine--tRNA ligase

Reaction: diphosphate (MNXM11) + an L-seryl-[tRNAThr] (MNXM1563107) + AMP (MNXM728294) = ATP (MNXM3) + L-serine (MNXM737787) + a tRNAThr (MNXM90883)
Not balanced or not checked.
Compounds:
- diphosphate (MNXM11; chebi:33019), HO7P2, charge -3, SMILES [H]OP(=O)([O-])OP(=O)([O-])[O-]
- an L-seryl-[tRNAThr] (MNXM1563107; metacycM:Seryl-tRNAThr), C31H40N12O23P3*, charge -2, SMILES [*]OP(=O)([O-])OC[C@H]1O[C@@H](N2C=CC(N)=NC2=O)[C@H](O)[C@@H]1OP(=O)([O-])OC[C@H]1O[C@@H](N2C=CC(N)=NC2=O)[C@H](O)[C@@H]1OP(=O)([O-])OC[C@H]1O[C@@H](N2C=NC3=C(N)N=CN=C32)[C@H](OC(=O)[C@@H]([NH3+])CO)[C@@H]1O
- AMP (MNXM728294; chebi:456215), C10H12N5O7P, charge -2, SMILES NC1=NC=NC2=C1N=CN2[C@@H]1O[C@H](COP(=O)([O-])[O-])[C@@H](O)[C@H]1O
- ATP (MNXM3; chebi:30616), C10H12N5O13P3, charge -4, SMILES NC1=NC=NC2=C1N=CN2[C@@H]1O[C@H](COP(=O)([O-])OP(=O)([O-])OP(=O)([O-])[O-])[C@@H](O)[C@H]1O
- L-serine (MNXM737787; chebi:33384), C3H7NO3, charge 0, SMILES [NH3+][C@@H](CO)C(=O)[O-]
- a tRNAThr (MNXM90883; metacycM:THR-tRNAs), C28H34N11O21P3*, charge -3, SMILES [*]OP(=O)([O-])OC[C@H]1O[C@@H](N2C=CC(N)=NC2=O)[C@H](O)[C@@H]1OP(=O)([O-])OC[C@H]1O[C@@H](N2C=CC(N)=NC2=O)[C@H](O)[C@@H]1OP(=O)([O-])OC[C@H]1O[C@@H](N2C=NC3=C(N)N=CN=C32)[C@H](O)[C@@H]1O
EC numbers: 6.1.1.3 (threonine--tRNA ligase)

The same reaction in each source database:
- MetaCyc RXN-23947: a tRNAThr + L-serine + ATP => an L-seryl-[tRNAThr] + diphosphate + AMP
